Bbln, Nfatc1 mouse PMID:32569872
Organism: Mus musculus
Type: Gene Ontology causal activity model

Activities:
1. activity of Bbln [mutant phenotype: PMID 32569872]
   occurs in: osteoclast [PMID 32569872]
   is causally upstream of or within apoptotic process [mutant phenotype: PMID 32569872]
2. activity of Bbln [mutant phenotype: PMID 32569872]
   occurs in: osteoclast [PMID 32569872]
   is causally upstream of or within apoptotic signaling pathway [mutant phenotype: PMID 32569872]
3. activity of Bbln [mutant phenotype: PMID 32569872]
   is causally upstream of or within osteoclast differentiation [mutant phenotype: PMID 32569872]
4. activity of Bbln [mutant phenotype: PMID 32569872]
   is causally upstream of or within bone development [mutant phenotype: PMID 32569872]
5. activity of Bbln [mutant phenotype: PMID 32569872]
   is causally upstream of or within bone resorption [mutant phenotype: PMID 32569872]
6. activity of Bbln [mutant phenotype: PMID 32569872]
   is causally upstream of or within multinuclear osteoclast differentiation [mutant phenotype: PMID 32569872]
7. activity of Nfatc1 [direct assay: PMID 32569872]
   occurs in: nucleus [PMID 32569872]
8. activity of Bbln [mutant phenotype: PMID 32569872]
   is causally upstream of or within regulation of catalytic activity [mutant phenotype: PMID 32569872]
9. activity of Bbln [mutant phenotype: PMID 32569872]
   is causally upstream of or within gene expression [mutant phenotype: PMID 32569872]

Gene products: Bbln, Nfatc1